Propanoate metabolism (KEGG pathway; reactions matched in BKMS-react)

1. ATP + propanoyl-CoA + HCO3- + H+ = ADP + phosphate + (S)-methylmalonyl-CoA
   enzyme: acetyl-CoA carboxylase (EC 6.4.1.2) [Homo sapiens ACACA, ACACB; Mus musculus Acaca, Acacb; Saccharomyces cerevisiae S288C ACC1, HFA1; Arabidopsis thaliana ACC1, ACC2]; propionyl-CoA carboxylase (EC 6.4.1.3) [Homo sapiens PCCA, PCCB; Mus musculus Pcca, Pccb; Bacillus subtilis subsp. subtilis str. 168 yqjD]
   note: possibly two-step reaction (similar to R00742 or R04385+R04386); natural substrates
   ids: KEGG R01859; MetaCyc PROPIONYL-COA-CARBOXY-RXN; SABIO-RK 1929; BRENDA BR155
2. glycerone phosphate = 2-oxopropanal + phosphate
   enzyme: L-fuculose-phosphate aldolase (EC 4.1.2.17) [Escherichia coli K-12 fucA]; methylglyoxal synthase (EC 4.2.3.3) [Homo sapiens TPI1; Mus musculus Tpi1; Escherichia coli K-12 mgsA; Bacillus subtilis subsp. subtilis str. 168 mgsA]; triose-phosphate isomerase (EC 5.3.1.1) [Homo sapiens TPI1; Mus musculus Tpi1; Saccharomyces cerevisiae S288C TPI1; Escherichia coli K-12 tpiA; Arabidopsis thaliana TIM, CTIMC; Bacillus subtilis subsp. subtilis str. 168 tpiA]
   note: natural substrates
   ids: KEGG R01016; MetaCyc METHGLYSYN-RXN; SABIO-RK 176; BRENDA BR16092
3. 3-hydroxypropanoate + NAD+ = 3-oxopropanoate + NADH + H+
   enzyme: 3-hydroxypropionate dehydrogenase (NADP+) (EC 1.1.1.298) [Escherichia coli K-12 rutE, ydfG]; 3-hydroxyisobutyrate dehydrogenase (EC 1.1.1.31) [Homo sapiens HIBADH; Mus musculus Hibadh; Arabidopsis thaliana At4g29120, At1g71170, At1g71180, At4g20930]; 3-hydroxypropionate dehydrogenase (EC 1.1.1.59); 2-hydroxy-3-oxopropionate reductase (EC 1.1.1.60) [Escherichia coli K-12 garR, glxR]
   note: natural substrates
   ids: KEGG R01608; MetaCyc 3-HYDROXYPROPIONATE-DEHYDROGENASE-RXN; SABIO-RK 1753; BRENDA BR29322
4. (2S,3R)-3-hydroxybutane-1,2,3-tricarboxylate = succinate + pyruvate
   enzyme: isocitrate lyase (EC 4.1.3.1) [Saccharomyces cerevisiae S288C ICL1; Escherichia coli K-12 aceA; Arabidopsis thaliana ICL]; Methylisocitrate lyase (EC 4.1.3.30) [Saccharomyces cerevisiae S288C ICL1, ICL2; Escherichia coli K-12 prpB]
   note: natural substrates
   ids: KEGG R00409; MetaCyc METHYLISOCITRATE-LYASE-RXN; SABIO-RK 866; BRENDA BR390,BS417300
5. (2S,3R)-3-Hydroxybutane-1,2,3-tricarboxylate = (Z)-but-2-ene-1,2,3-tricarboxylate + H2O
   enzyme: aconitate hydratase (EC 4.2.1.3) [Homo sapiens ACO1, ACO2; Mus musculus Aco1, Aco2; Saccharomyces cerevisiae S288C ACO1; Escherichia coli K-12 acnA, acnB, prpD; Arabidopsis thaliana ACO1, ACO2, ACO3; Bacillus subtilis subsp. subtilis str. 168 citB]; 2-methylisocitrate dehydratase (EC 4.2.1.99) [Escherichia coli K-12 acnB]
   note: reversible reaction   Ref. 1: Biosci. Biotech. Biochem., 59 (11), 2013-2017, 1995; natural substrates
   ids: KEGG R04425; MetaCyc 4.2.1.99-RXN; SABIO-RK 4112; BRENDA BR471,BS18710,BS368299
6. L-alanine + 3-oxopropanoate = pyruvate + beta-alanine
   enzyme: putrescine-pyruvate transaminase (EC 2.6.1.113); beta-alanine—2-oxoglutarate transaminase (EC 2.6.1.120); beta-alanine-pyruvate transaminase (EC 2.6.1.18) [Homo sapiens AGXT2; Mus musculus Agxt2]; alanine transaminase (EC 2.6.1.2) [Homo sapiens GPT, GPT2; Mus musculus Gpt, Gpt2; Saccharomyces cerevisiae S288C ALT1; Escherichia coli K-12 alaA, alaC; Arabidopsis thaliana ALAAT1, ALAAT2, GGAT1, GGAT2]; (R)-3-amino-2-methylpropionate-pyruvate transaminase (EC 2.6.1.40) [Homo sapiens AGXT2; Mus musculus Agxt2]; taurine-pyruvate aminotransferase (EC 2.6.1.77)
   note: natural substrates
   ids: KEGG R00907; MetaCyc 2.6.1.18-RXN; BRENDA BR47385
7. acetyl-CoA + propanoate = acetate + propanoyl-CoA
   enzyme: propionate CoA-transferase (EC 2.8.3.1); glutaconate CoA-transferase (EC 2.8.3.12); 5-hydroxypentanoate CoA-transferase (EC 2.8.3.14); succinyl-CoA:acetate CoA-transferase (EC 2.8.3.18)
   note: natural substrates
   ids: KEGG R00928; MetaCyc PROPIONATE-COA-TRANSFERASE-RXN; SABIO-RK 170; BRENDA BR48124
8. ATP + propanoate = ADP + propanoyl phosphate
   enzyme: acetate kinase (EC 2.7.2.1) [Escherichia coli K-12 ackA, eutP, eutQ; Bacillus subtilis subsp. subtilis str. 168 ackA]; branched-chain-fatty-acid kinase (EC 2.7.2.14); propionate kinase (EC 2.7.2.15) [Escherichia coli K-12 tdcD]; fatty acid kinase (EC 2.7.2.18); formate kinase (EC 2.7.2.6); butyrate kinase (EC 2.7.2.7) [Bacillus subtilis subsp. subtilis str. 168 buk]
   note: natural substrates
   ids: KEGG R01353; MetaCyc PROPKIN-RXN; SABIO-RK 1558; BRENDA BR48584
9. Lactoyl-CoA + Propanoate <=> (S)-Lactate + Propanoyl-CoA
   enzyme: propionate CoA-transferase (EC 2.8.3.1)
   note: natural substrates
   ids: KEGG R01449; MetaCyc PROPIONLACT-RXN
10. ATP + Propanoate <=> Diphosphate + Propionyladenylate
   enzyme: acetate-CoA ligase (EC 6.2.1.1) [Homo sapiens ACSS1, ACSS2, ACSS3, DIP2A; Mus musculus Acss1, Acss2, Acss3, Dip2a; Saccharomyces cerevisiae S288C ACS1, ACS2; Escherichia coli K-12 acs; Arabidopsis thaliana ACS, AAE7; Bacillus subtilis subsp. subtilis str. 168 acsA]; propionate-CoA ligase (EC 6.2.1.17) [Homo sapiens ACSS1, ACSS2, ACSM3, ACSS3; Mus musculus Acss1, Acss2, Acsm3, Acss3; Escherichia coli K-12 prpE]
   note: the first step of two-step reaction (see R00925, R01354+R00926)   subsequently R00926; natural substrates
   ids: KEGG R01354
11. malonate semialdehyde + CoA + NADP+ = malonyl-CoA + NADPH + H+
   enzyme: malonate-semialdehyde dehydrogenase (acetylating) (EC 1.2.1.18); malonyl-CoA reductase (malonate semialdehyde-forming) (EC 1.2.1.75)
   note: natural substrates
   ids: KEGG R00740; MetaCyc RXN-8963; BRENDA BR49113
12. 3-hydroxypropanoyl-CoA = acryloyl-CoA + H2O
   enzyme:  (EC 4.2.1); 3-hydroxypropionyl-CoA dehydratase (EC 4.2.1.116); enoyl-CoA hydratase (EC 4.2.1.17) [Homo sapiens HADHA, ECHS1, EHHADH; Mus musculus Hadha, Echs1, Ehhadh; Escherichia coli K-12 fadB, fadJ, paaF; Arabidopsis thaliana AIM1, ECHIA, At4g16800, MFP2; Bacillus subtilis subsp. subtilis str. 168 fadB]
   note: natural substrates
   ids: KEGG R03045; MetaCyc RXN-6383; SABIO-RK 2892; BRENDA BR49125
13. beta-alanine + 2-oxoglutarate = 3-oxopropanoate + L-glutamate
   enzyme: beta-alanine—2-oxoglutarate transaminase (EC 2.6.1.120); 4-aminobutyrate-2-oxoglutarate transaminase (EC 2.6.1.19) [Homo sapiens ABAT; Mus musculus Abat; Saccharomyces cerevisiae S288C UGA1; Escherichia coli K-12 gabT, puuE; Bacillus subtilis subsp. subtilis str. 168 gabT]; alanine transaminase (EC 2.6.1.2) [Homo sapiens GPT, GPT2; Mus musculus Gpt, Gpt2; Saccharomyces cerevisiae S288C ALT1; Escherichia coli K-12 alaA, alaC; Arabidopsis thaliana ALAAT1, ALAAT2, GGAT1, GGAT2]; (S)-3-amino-2-methylpropionate transaminase (EC 2.6.1.22) [Homo sapiens ABAT; Mus musculus Abat; Bacillus subtilis subsp. subtilis str. 168 gabT]; taurine-2-oxoglutarate transaminase (EC 2.6.1.55)
   note: natural substrates
   ids: KEGG R00908; MetaCyc RXN-2901; SABIO-RK 1228; BRENDA BR53365
14. ATP + acetyl-CoA + hydrogencarbonate = ADP + phosphate + malonyl-CoA
   enzyme: acetyl-CoA carboxylase (EC 6.4.1.2) [Homo sapiens ACACA, ACACB; Mus musculus Acaca, Acacb; Saccharomyces cerevisiae S288C ACC1, HFA1; Arabidopsis thaliana ACC1, ACC2]; propionyl-CoA carboxylase (EC 6.4.1.3) [Homo sapiens PCCA, PCCB; Mus musculus Pcca, Pccb; Bacillus subtilis subsp. subtilis str. 168 yqjD]; methylcrotonoyl-CoA carboxylase (EC 6.4.1.4) [Homo sapiens MCCC1, MCCC2; Mus musculus Mccc1, Mccc2; Arabidopsis thaliana MCCA, MCCB]
   note: two-step reaction (see R04385 + R04386); natural substrates
   ids: KEGG R00742; MetaCyc ACETYL-COA-CARBOXYLTRANSFER-RXN; SABIO-RK 542; BRENDA BR6444
15. methylmalonyl-CoA = propionyl-CoA + CO2
   enzyme:  (EC 4.1.1); malonyl-CoA decarboxylase (EC 4.1.1.9) [Homo sapiens MLYCD; Mus musculus Mlycd]; ethylmalonyl-CoA decarboxylase (EC 4.1.1.94) [Homo sapiens ECHDC1; Mus musculus Echdc1];  (EC 4.1.1.M5); propionyl-CoA carboxylase (EC 6.4.1.3) [Homo sapiens PCCA, PCCB; Mus musculus Pcca, Pccb; Bacillus subtilis subsp. subtilis str. 168 yqjD]; carboxymethylproline synthase (EC 2.3.1.226)
   note: Malonyl-CoA decarboxylase (EryM, Saccharopolyspora erythraea); natural substrates
   ids: KEGG R00923,R05373; MetaCyc METHYLMALONYL-COA-DECARBOXYLASE-RXN,RXN0-310; SABIO-RK 1243,4979; BRENDA BS1620,BS410118
16. acrylyl-CoA + H2O = lactoyl-CoA
   enzyme:  (EC 4.2.1); lactoyl-CoA dehydratase (EC 4.2.1.54)
   note: natural substrates
   ids: KEGG R02963; MetaCyc RXN-781; BRENDA BS18742
17. methylglyoxal + NADPH = 1-hydroxyacetone + NADP+
   enzyme:  (EC 1.1.1); alcohol dehydrogenase (EC 1.1.1.1) [Homo sapiens ADH1A, ADH1B, ADH1C, ADH6, ADH7, ADH5; Mus musculus Adh1, Adh7, Adh5; Saccharomyces cerevisiae S288C ADH1, ADH2, ADH3, ADH4, ADH5, SFA1; Escherichia coli K-12 yiaY, adhE, adhP, eutG, frmA; Arabidopsis thaliana ADH1, At1g22430, At1g22440, At1g32780, At1g64710, At4g22110, At5g24760, At5g42250, ADH2]; sepiapterin reductase (L-erythro-7,8-dihydrobiopterin forming) (EC 1.1.1.153) [Homo sapiens SPR; Mus musculus Spr]; alcohol dehydrogenase (NADP+) (EC 1.1.1.2) [Homo sapiens AKR1A1, AKR7A3; Mus musculus Akr1a1; Saccharomyces cerevisiae S288C ADH6, ADH7, YPR1; Escherichia coli K-12 ahr, dkgA, dkgB, gpr, yahK, yeaE, yqhD]; aldose reductase (EC 1.1.1.21) [Homo sapiens AKR1B1; Mus musculus Akr1b7, Akr1b8, Akr1b1; Saccharomyces cerevisiae S288C GRE3]; glycerol dehydrogenase (NADP+) (EC 1.1.1.72); trans-1,2-dihydrobenzene-1,2-diol dehydrogenase (EC 1.3.1.20) [Homo sapiens AKR1C1, AKR1C2, DHDH; Mus musculus Dhdh]
   note: natural substrates
   ids: KEGG R02528; MetaCyc RXN0-4281; SABIO-RK 2450; BRENDA BS188596
18. 2-oxobutyrate + CoA + oxidized ferredoxin = propanoyl-CoA + CO2 + reduced ferredoxin
   enzyme: pyruvate synthase (EC 1.2.7.1); 2-oxoacid oxidoreductase (ferredoxin) (EC 1.2.7.11); 3-methyl-2-oxobutanoate dehydrogenase (ferredoxin) (EC 1.2.7.7)
   note: natural substrates, generic, protein
   ids: KEGG R01199; MetaCyc 2-OXOBUTYRATE-SYNTHASE-RXN; BRENDA BS189350
19. 2-oxobutyrate + CoA = propionyl-CoA + formate
   enzyme:  (EC 2.3.1); formate C-acetyltransferase (EC 2.3.1.54) [Escherichia coli K-12 pflB, tdcE]
   note: natural substrates
   ids: KEGG R06987; MetaCyc KETOBUTFORMLY-RXN; BRENDA BS321064
20. 2-oxobutyrate + NADH + H+ = 2-hydroxybutyrate + NAD+
   enzyme: alcohol dehydrogenase (EC 1.1.1.1) [Homo sapiens ADH1A, ADH1B, ADH1C, ADH6, ADH7, ADH5; Mus musculus Adh1, Adh7, Adh5; Saccharomyces cerevisiae S288C ADH1, ADH2, ADH3, ADH4, ADH5, SFA1; Escherichia coli K-12 yiaY, adhE, adhP, eutG, frmA; Arabidopsis thaliana ADH1, At1g22430, At1g22440, At1g32780, At1g64710, At4g22110, At5g24760, At5g42250, ADH2]; aromatic 2-oxoacid reductase (EC 1.1.1.110); L-lactate dehydrogenase (EC 1.1.1.27) [Homo sapiens LDHAL6A, LDHAL6B, LDHA, LDHB, LDHC; Mus musculus Ldha, Ldhb, Ldhc; Bacillus subtilis subsp. subtilis str. 168 ldh]; D-2-hydroxyacid dehydrogenase (NADP+) (EC 1.1.1.272); D-lactate dehydrogenase (EC 1.1.1.28) [Escherichia coli K-12 ldhA]; L-2-hydroxycarboxylate dehydrogenase (NAD+) (EC 1.1.1.337); D-2-hydroxyacid dehydrogenase (NAD+) (EC 1.1.1.345); malate dehydrogenase (EC 1.1.1.37) [Homo sapiens MDH1, MDH2, PHGDH; Mus musculus Mdh1, Mdh2; Saccharomyces cerevisiae S288C MDH2, MDH1, MDH3; Escherichia coli K-12 mdh; Arabidopsis thaliana MDH1, MDH2, MDH3, At1g53240, At3g15020, At3g47520, PMDH1, PMDH2; Bacillus subtilis subsp. subtilis str. 168 mdh]; L-2-hydroxyglutarate dehydrogenase (EC 1.1.99.2) [Homo sapiens L2HGDH; Mus musculus L2hgdh; Arabidopsis thaliana L2HGDH]
   note: natural substrates
   ids: KEGG R01000; SABIO-RK 1293; BRENDA BS187843_WOP
21. 3-hydroxypropionyl-CoA + H2O = CoA + 3-hydroxypropionate
   enzyme: 3-hydroxyisobutyryl-CoA hydrolase (EC 3.1.2.4) [Homo sapiens HIBCH; Mus musculus Hibch; Saccharomyces cerevisiae S288C EHD3; Arabidopsis thaliana CHY1, At2g30650, At2g30660]
   note: natural substrates
   ids: KEGG R03158; MetaCyc RXN-6384; SABIO-RK 2990; BRENDA BS446056
22. 3-Hydroxypropionyl-CoA + NADP+ <=> 3-Oxopropionyl-CoA + NADPH + H+
   enzyme:  (EC 1.1.1); acetoacetyl-CoA reductase (EC 1.1.1.36)
   note: natural substrates
   ids: KEGG R04919; MetaCyc RXN-22218
23. protein N6-(dihydrolipoyl)lysine + NAD+ = protein N6-(lipoyl)lysine + NADH + H+
   enzyme: dihydrolipoyl dehydrogenase (EC 1.8.1.4) [Homo sapiens DLD; Mus musculus Dld; Saccharomyces cerevisiae S288C LPD1; Escherichia coli K-12 lpdA; Arabidopsis thaliana LPD1, LPD2; Bacillus subtilis subsp. subtilis str. 168 pdhD, bfmBC, acoL]
   note: a part step of glycine cleavage system (see R01221, R03425+R04125+R03815); Oxo-acid dehydrogenase complexes, dihydrolipoyl dehydrogenase; general reaction (see R03815 and R07618); natural substrates, multi-step reaction
   ids: KEGG R03815,R07618,R08550; MetaCyc 1.8.1.4-RXN; SABIO-RK 9140; BRENDA BR36970
24. propane-1,2-diol = propanal + H2O
   enzyme: propanediol dehydratase (EC 4.2.1.28); glycerol dehydratase (EC 4.2.1.30)
   note: natural substrates
   ids: KEGG R02376; BRENDA BR409
25. Propane-1,2-diol + NAD+ <=> (S)-Lactaldehyde + NADH + H+
   enzyme: lactaldehyde reductase (EC 1.1.1.77) [Escherichia coli K-12 fucO]
   note: natural substrates
   ids: KEGG R02257
26. propionyl-AMP + CoA = AMP + propanoyl-CoA
   enzyme: acetate-CoA ligase (EC 6.2.1.1) [Homo sapiens ACSS1, ACSS2, ACSS3, DIP2A; Mus musculus Acss1, Acss2, Acss3, Dip2a; Saccharomyces cerevisiae S288C ACS1, ACS2; Escherichia coli K-12 acs; Arabidopsis thaliana ACS, AAE7; Bacillus subtilis subsp. subtilis str. 168 acsA]; propionate-CoA ligase (EC 6.2.1.17) [Homo sapiens ACSS1, ACSS2, ACSM3, ACSS3; Mus musculus Acss1, Acss2, Acsm3, Acss3; Escherichia coli K-12 prpE]
   note: the second step of two-step reaction (see R00925, R01354+R00926)   following after R01354; natural substrates
   ids: KEGG R00926; BRENDA BS453711
27. 2-Oxobutanoate + Orthophosphate + Oxygen <=> Propanoyl phosphate + CO2 + Hydrogen peroxide
   enzyme:  (EC 1.2.3)
   note: natural substrates
   ids: KEGG R00993
28. Electron-transferring flavoprotein + Propanoyl-CoA <=> Reduced electron-transferring flavoprotein + Propenoyl-CoA
   enzyme: short-chain acyl-CoA dehydrogenase (EC 1.3.8.1) [Homo sapiens ACADS, ACADSB, IVD; Mus musculus Acads, Acadsb, Ivd]
   note: natural substrates, protein
   ids: KEGG R04432
29. (S)-methylmalonyl-CoA + pyruvate = propanoyl-CoA + oxaloacetate
   enzyme: methylmalonyl-CoA carboxytransferase (EC 2.1.3.1)
   note: natural substrates
   ids: KEGG R00930; MetaCyc 2.1.3.1-RXN; BRENDA BR43948
30. (S)-methylmalonyl-CoA + H2O = methylmalonate + CoA
   enzyme: (S)-methylmalonyl-CoA hydrolase (EC 3.1.2.17); acyl-CoA hydrolase (EC 3.1.2.20) [Saccharomyces cerevisiae S288C ATF1; Escherichia coli K-12 tesB, yigI; Arabidopsis thaliana CNTE1, ACH2]; 3-hydroxyisobutyryl-CoA hydrolase (EC 3.1.2.4) [Homo sapiens HIBCH; Mus musculus Hibch; Saccharomyces cerevisiae S288C EHD3; Arabidopsis thaliana CHY1, At2g30650, At2g30660]
   note: natural substrates
   ids: KEGG R02764; MetaCyc S-METHYLMALONYL-COA-HYDROLASE-RXN; SABIO-RK 11293,2641; BRENDA BR47932,BS401387
31. 3-oxopropanoate + CoA + NADP+ = acetyl-CoA + CO2 + NADPH + H+
   enzyme:  (EC 1.2.1); malonate-semialdehyde dehydrogenase (acetylating) (EC 1.2.1.18)
   note: NAD+ (see R00705); natural substrates
   ids: KEGG R00706; MetaCyc 1.2.1.18-RXN,RXN-9958; BRENDA BR29389
32. 3-oxopropanoate + CoA + NAD+ = acetyl-CoA + CO2 + NADH + H+
   enzyme: malonate-semialdehyde dehydrogenase (acetylating) (EC 1.2.1.18); methylmalonate-semialdehyde dehydrogenase (CoA-acylating) (EC 1.2.1.27) [Homo sapiens ALDH6A1; Mus musculus Aldh6a1; Arabidopsis thaliana ALDH6B2; Bacillus subtilis subsp. subtilis str. 168 iolA]
   note: NADP+ (ec 1.2.1.18, see R00706); natural substrates
   ids: KEGG R00705; MetaCyc RXN-2902,RXN-9958_WOP; SABIO-RK 1081; BRENDA BR29389_WOP
33. 3-oxopropanoate = propynoate + H2O
   enzyme: acetylenecarboxylate hydratase (EC 4.2.1.27)
   note: natural substrates
   ids: KEGG R01611; MetaCyc MALONATE-SEMIALDEHYDE-DEHYDRATASE-RXN; BRENDA BR48002
34. GTP + succinate + CoA = GDP + phosphate + succinyl-CoA
   enzyme: succinate-CoA ligase (GDP-forming) (EC 6.2.1.4) [Homo sapiens SUCLG1, SUCLG2; Mus musculus Suclg1, Suclg2]
   note: natural substrates
   ids: KEGG R00432; MetaCyc SUCCINATE--COA-LIGASE-GDP-FORMING-RXN; SABIO-RK 259; BRENDA BR87
35. ATP + succinate + CoA = ADP + phosphate + succinyl-CoA
   enzyme: acetate-CoA ligase (ADP-forming) (EC 6.2.1.13); succinate-CoA ligase (GDP-forming) (EC 6.2.1.4) [Homo sapiens SUCLG1, SUCLG2; Mus musculus Suclg1, Suclg2]; succinate-CoA ligase (ADP-forming) (EC 6.2.1.5) [Homo sapiens SUCLG1, SUCLA2; Mus musculus Suclg1, Sucla2; Saccharomyces cerevisiae S288C LSC1, LSC2; Escherichia coli K-12 sucC, sucD; Arabidopsis thaliana At5g08300, At5g23250, At2g20420; Bacillus subtilis subsp. subtilis str. 168 sucC, sucD]
   note: natural substrates
   ids: KEGG R00405; MetaCyc SUCCCOASYN-RXN; SABIO-RK 260; BRENDA BR88
36. beta-Alanine <=> beta-Alanyl-CoA
   enzyme:  (EC 2.8.3)
   note: unclear reaction   incomplete reaction (CoA donor not yet characterized); natural substrates
   ids: KEGG R00914
37. propanoyl-CoA + H2O + oxaloacetate = (2S,3S)-2-hydroxybutane-1,2,3-tricarboxylate + CoA
   enzyme: citrate (Si)-synthase (EC 2.3.3.1) [Homo sapiens CS; Mus musculus Cs; Saccharomyces cerevisiae S288C CIT1, CIT3]; citrate synthase (unknown stereospecificity) (EC 2.3.3.16) [Saccharomyces cerevisiae S288C CIT2; Escherichia coli K-12 gltA, prpC; Arabidopsis thaliana CSY1, CSY2, CSY3, CSY4, CSY5; Bacillus subtilis subsp. subtilis str. 168 citZ, citA, mmgD]; 2-methylcitrate synthase (EC 2.3.3.5) [Escherichia coli K-12 prpC]
   note: natural substrates
   ids: KEGG R00931; MetaCyc 2-METHYLCITRATE-SYNTHASE-RXN; SABIO-RK 1249; BRENDA BR44127,BS321797,BS407305
38. propanoyl-CoA + NADP+ = acryloyl-CoA + NADPH + H+
   enzyme:  (EC 1.3.1); acrylyl-CoA reductase (NADPH) (EC 1.3.1.84) [Escherichia coli K-12 acuI]; acrylyl-CoA reductase (NADH) (EC 1.3.1.95)
   note: natural substrates
   ids: KEGG R00919; MetaCyc RXN-9087; SABIO-RK 1239; BRENDA BR49115
39. propanoyl-CoA + phosphate = CoA + propanoyl phosphate
   enzyme: phosphate butyryltransferase (EC 2.3.1.19) [Bacillus subtilis subsp. subtilis str. 168 yqiS]; phosphate propanoyltransferase (EC 2.3.1.222); phosphate acetyltransferase (EC 2.3.1.8) [Escherichia coli K-12 eutD, pta; Bacillus subtilis subsp. subtilis str. 168 pta]
   note: natural substrates
   ids: KEGG R00921; MetaCyc PTAALT-RXN; BRENDA BR50416
40. malonyl-CoA = acetyl-CoA + CO2
   enzyme: malonyl-S-ACP decarboxylase (EC 4.1.1.87) [Bacillus subtilis subsp. subtilis str. 168 pksF]; malonyl-CoA decarboxylase (EC 4.1.1.9) [Homo sapiens MLYCD; Mus musculus Mlycd]; carboxymethylproline synthase (EC 2.3.1.226); chalcone synthase (EC 2.3.1.74) [Arabidopsis thaliana CHS; Bacillus subtilis subsp. subtilis str. 168 bcsA]
   note: natural substrates
   ids: KEGG R00233; MetaCyc MALONYL-COA-DECARBOXYLASE-RXN; SABIO-RK 750; BRENDA BR340
41. Malonyl-CoA + NADPH + H+ <=> 3-Oxopropionyl-CoA + NADP+ + H2O
   enzyme: no enzyme assigned
   note: unclear reaction, oxidoreduction; natural substrates
   ids: KEGG R00744
42. ADP + phosphate + propionyl-CoA = ATP + propionate + CoA
   enzyme: acetate-CoA ligase (ADP-forming) (EC 6.2.1.13); succinate-CoA ligase (ADP-forming) (EC 6.2.1.5) [Homo sapiens SUCLG1, SUCLA2; Mus musculus Suclg1, Sucla2; Saccharomyces cerevisiae S288C LSC1, LSC2; Escherichia coli K-12 sucC, sucD; Arabidopsis thaliana At5g08300, At5g23250, At2g20420; Bacillus subtilis subsp. subtilis str. 168 sucC, sucD]; carboxylic acid-CoA ligase (NDP-forming) (EC 6.2.1.B11)
   note: natural substrates
   ids: KEGG R00920; MetaCyc PROPANOATECOA-LIGASE-RXN; BRENDA BS163
43. propanal + CoA + NAD+ = propanoyl-CoA + NADH + H+
   enzyme: acetaldehyde dehydrogenase (acetylating) (EC 1.2.1.10) [Escherichia coli K-12 mhpF, adhE, eutE]; methylmalonate-semialdehyde dehydrogenase (CoA-acylating) (EC 1.2.1.27) [Homo sapiens ALDH6A1; Mus musculus Aldh6a1; Arabidopsis thaliana ALDH6B2; Bacillus subtilis subsp. subtilis str. 168 iolA]; butanal dehydrogenase (EC 1.2.1.57); propanal dehydrogenase (CoA-propanoylating) (EC 1.2.1.87)
   note: natural substrates
   ids: KEGG R09097; MetaCyc RXN-12736; SABIO-RK 10853; BRENDA BR50602
44. propanal + NADH + H+ = propanol + NAD+
   enzyme: alcohol dehydrogenase (EC 1.1.1.1) [Homo sapiens ADH1A, ADH1B, ADH1C, ADH6, ADH7, ADH5; Mus musculus Adh1, Adh7, Adh5; Saccharomyces cerevisiae S288C ADH1, ADH2, ADH3, ADH4, ADH5, SFA1; Escherichia coli K-12 yiaY, adhE, adhP, eutG, frmA; Arabidopsis thaliana ADH1, At1g22430, At1g22440, At1g32780, At1g64710, At4g22110, At5g24760, At5g42250, ADH2]; 2-alkyn-1-ol dehydrogenase (EC 1.1.1.165); long-chain-alcohol dehydrogenase (EC 1.1.1.192); alcohol dehydrogenase (NADP+) (EC 1.1.1.2) [Homo sapiens AKR1A1, AKR7A3; Mus musculus Akr1a1; Saccharomyces cerevisiae S288C ADH6, ADH7, YPR1; Escherichia coli K-12 ahr, dkgA, dkgB, gpr, yahK, yeaE, yqhD]; 1,3-propanediol dehydrogenase (EC 1.1.1.202); aldose reductase (EC 1.1.1.21) [Homo sapiens AKR1B1; Mus musculus Akr1b7, Akr1b8, Akr1b1; Saccharomyces cerevisiae S288C GRE3]; methanol dehydrogenase (EC 1.1.1.244); cyclohexanol dehydrogenase (EC 1.1.1.245); 3-methylbutanal reductase (EC 1.1.1.265) [Saccharomyces cerevisiae S288C GRE2]; S-(hydroxymethyl)mycothiol dehydrogenase (EC 1.1.1.306); 3-hydroxyacyl-CoA dehydrogenase (EC 1.1.1.35) [Homo sapiens EHHADH, HSD17B10, HADH; Mus musculus Ehhadh, Hsd17b10, Hadh; Escherichia coli K-12 fadB, fadJ; Arabidopsis thaliana AIM1, MFP2; Bacillus subtilis subsp. subtilis str. 168 fadN]; 3(or 17)beta-hydroxysteroid dehydrogenase (EC 1.1.1.51) [Homo sapiens AKR1C1, AKR1C2, AKR1C4, HSD17B1; Mus musculus Hsd17b1]; glycerol dehydrogenase (EC 1.1.1.6) [Escherichia coli K-12 gldA]; alcohol dehydrogenase [NAD(P)+] (EC 1.1.1.71) [Homo sapiens CBR1; Mus musculus Cbr1]; octanol dehydrogenase (EC 1.1.1.73); lactaldehyde reductase (EC 1.1.1.77) [Escherichia coli K-12 fucO]; (R)-specific secondary alcohol dehydrogenase (NADH) (EC 1.1.1.B4); aldehyde dehydrogenase (NAD+) (EC 1.2.1.3) [Homo sapiens ALDH1A1, ALDH1B1, ALDH3A2, ALDH3B2, ALDH7A1, ALDH9A1, ALDH2; Mus musculus Aldh1a1, Aldh1a7, Aldh1b1, Aldh3a2, Aldh3b2, Aldh3b3, Aldh7a1, Aldh9a1, Aldh2; Saccharomyces cerevisiae S288C ALD2, ALD3, HFD1; Arabidopsis thaliana ALDH22A1, ALDH2B4, ALDH2B7, ALDH2C4, ALDH3F1, ALDH3H1, ALDH3I1, ALDH7B4; Bacillus subtilis subsp. subtilis str. 168 ywdH, aldX, dhaS, aldY]
   note: natural substrates
   ids: KEGG R02377; MetaCyc RXN-13198; SABIO-RK 2321; BRENDA BS165069_WOP
45. (S)-lactaldehyde + NADP+ = 2-oxopropanal + NADPH + H+
   enzyme: 2-oxoaldehyde dehydrogenase (NADP+) (EC 1.2.1.49); glycerol 2-dehydrogenase (NADP+) (EC 1.1.1.156) [Saccharomyces cerevisiae S288C GCY1]; alcohol dehydrogenase (NADP+) (EC 1.1.1.2) [Homo sapiens AKR1A1, AKR7A3; Mus musculus Akr1a1; Saccharomyces cerevisiae S288C ADH6, ADH7, YPR1; Escherichia coli K-12 ahr, dkgA, dkgB, gpr, yahK, yeaE, yqhD]; aldose reductase (EC 1.1.1.21) [Homo sapiens AKR1B1; Mus musculus Akr1b7, Akr1b8, Akr1b1; Saccharomyces cerevisiae S288C GRE3]; methylglyoxal reductase (NADPH) (EC 1.1.1.283) [Saccharomyces cerevisiae S288C GRE2; Bacillus subtilis subsp. subtilis str. 168 yvgN]; alcohol dehydrogenase [NAD(P)+] (EC 1.1.1.71) [Homo sapiens CBR1; Mus musculus Cbr1]; glycerol dehydrogenase (NADP+) (EC 1.1.1.72); methylglyoxal reductase (NADH) (EC 1.1.1.78) [Saccharomyces cerevisiae S288C ADH1]
   note: natural substrates
   ids: KEGG R02260; MetaCyc 1.1.1.283-RXN; SABIO-RK 550,9214; BRENDA BR48480,BS139557
46. acetyl-CoA + oxaloacetate = malonyl-CoA + pyruvate
   enzyme: methylmalonyl-CoA carboxytransferase (EC 2.1.3.1)
   note: natural substrates
   ids: KEGG R00353; BRENDA BS320094
47. Methylmalonate <=> (S)-Methylmalonate semialdehyde
   enzyme: no enzyme assigned
   note: incomplete reaction; natural substrates
   ids: KEGG R03872
48. beta-alanyl-CoA = acryloyl-CoA + NH3
   enzyme: beta-alanyl-CoA ammonia-lyase (EC 4.3.1.6)
   note: natural substrates
   ids: KEGG R03046; MetaCyc BETA-ALANYL-COA-AMMONIA-LYASE-RXN; BRENDA BR3428
49. (2S,3S)-2-hydroxybutane-1,2,3-tricarboxylate = (Z)-but-2-ene-1,2,3-tricarboxylate + H2O
   enzyme: 2-methylcitrate dehydratase (2-methyl-trans-aconitate forming) (EC 4.2.1.117); 2-methylcitrate dehydratase (EC 4.2.1.79) [Saccharomyces cerevisiae S288C PDH1; Escherichia coli K-12 prpD]
   note: natural substrates
   ids: KEGG R04424; MetaCyc 2-METHYLCITRATE-DEHYDRATASE-RXN; SABIO-RK 4111; BRENDA BR456,BS2113,BS444085
50. (S)-Methylmalonate semialdehyde + CoA + NAD+ <=> Propanoyl-CoA + CO2 + NADH + H+
   enzyme: methylmalonate-semialdehyde dehydrogenase (CoA-acylating) (EC 1.2.1.27) [Homo sapiens ALDH6A1; Mus musculus Aldh6a1; Arabidopsis thaliana ALDH6B2; Bacillus subtilis subsp. subtilis str. 168 iolA]
   note: natural substrates
   ids: KEGG R00935; SABIO-RK 1253
51. (S)-Methylmalonate semialdehyde + CoA + NAD+ <=> (R)-Methylmalonyl-CoA + NADH + H+
   enzyme:  (EC 1.2.1)
   note: natural substrates
   ids: KEGG R03381
52. (R)-methylmalonyl-CoA = (S)-methylmalonyl-CoA
   enzyme: methylmalonyl-CoA epimerase (EC 5.1.99.1) [Homo sapiens MCEE; Mus musculus Mcee]
   note: natural substrates
   ids: KEGG R02765; MetaCyc METHYLMALONYL-COA-EPIM-RXN; SABIO-RK 2642; BRENDA BR204,BS970
53. (R)-methylmalonyl-CoA = succinyl-CoA
   enzyme: methylmalonyl-CoA mutase (EC 5.4.99.2) [Homo sapiens MMUT; Mus musculus Mmut; Escherichia coli K-12 scpA]; ethylmalonyl-CoA mutase (EC 5.4.99.63); 2-hydroxyisobutanoyl-CoA mutase (EC 5.4.99.64)
   note: natural substrates
   ids: KEGG R00833; MetaCyc METHYLMALONYL-COA-MUT-RXN; SABIO-RK 10453,1174; BRENDA BR249,BS380077,BS390473
Gene names in square brackets are Swiss-Prot proteins with that EC number.